One subsystem of Zhuang2011 - Ecoli FBA with membrane economics (BioModels MODEL1105030000), a genome-scale metabolic model of Escherichia coli: 24 reactions and 22 genes.

reaction | equation | compartment | EC | gene rule | PMID
phosphoribosylaminoimidazole carboxylase mutase rxn | 5-amino-1-5-phospho-D-ribosyl-imidazole-4-carboxylate ⇌ 5-phosphoribosyl-5-carboxyaminoimidazole | cytoplasm | 5.4.99.18 | purE [b0523] | -
aspartate carbamoyltransferase | L-Aspartate + Carbamoyl-phosphate → N-Carbamoyl-L-aspartate + H + Phosphate | cytoplasm | 2.1.3.2 | pyrI [b4244] and pyrB [b4245] | -
dihydroorotase | S-Dihydroorotate + H2O ⇌ N-Carbamoyl-L-aspartate + H | cytoplasm | 3.5.2.3 | pyrC [b1062] | -
CTP synthase glutamine | ATP + L-Glutamine + H2O + UTP → ADP + CTP + L-Glutamate + 2 H + Phosphate | cytoplasm | 6.3.4.2 | pyrG [b2780] | -
dihydoorotic acid dehydrogenase quinone8 | S-Dihydroorotate + Ubiquinone-8 → Orotate + Ubiquinol-8 | cytoplasm | - | pyrD [b0945] | -
orotate phosphoribosyltransferase | Orotidine-5-phosphate + Diphosphate ⇌ Orotate + 5-Phospho-alpha-D-ribose-1-diphosphate | cytoplasm | 2.4.2.10 | pyrE [b3642] | -
glutamine phosphoribosyldiphosphate amidotransferase | L-Glutamine + H2O + 5-Phospho-alpha-D-ribose-1-diphosphate → L-Glutamate + Diphosphate + 5-Phospho-beta-D-ribosylamine | cytoplasm | 2.4.2.14 | purF [b2312] | -
phosphoribosylglycinamide synthase | ATP + Glycine + 5-Phospho-beta-D-ribosylamine ⇌ ADP + N1-5-Phospho-D-ribosyl-glycinamide + H + Phosphate | cytoplasm | 6.3.4.13 | purD [b4005] | -
phosphoribosylglycinamide formyltransferase | 10-Formyltetrahydrofolate + N1-5-Phospho-D-ribosyl-glycinamide ⇌ N2-Formyl-N1-5-phospho-D-ribosyl-glycinamide + H + 5-6-7-8-Tetrahydrofolate | cytoplasm | 2.1.2.2 | purN [b2500] | -
phosphoribosylformylglycinamidine synthase | ATP + N2-Formyl-N1-5-phospho-D-ribosyl-glycinamide + L-Glutamine + H2O → ADP + 2-Formamido-N1-5-phospho-D-ribosyl-acetamidine + L-Glutamate + H + Phosphate | cytoplasm | 6.3.5.3 | purL [b2557] | -
phosphoribosylaminoimidazole synthase | ATP + 2-Formamido-N1-5-phospho-D-ribosyl-acetamidine → ADP + 5-amino-1-5-phospho-D-ribosyl-imidazole + 2 H + Phosphate | cytoplasm | 6.3.3.1 | purM [b2499] | -
phosphoribosylaminoimidazole carboxylase | 5-amino-1-5-phospho-D-ribosyl-imidazole + ATP + Bicarbonate → 5-phosphoribosyl-5-carboxyaminoimidazole + ADP + H + Phosphate | cytoplasm | 6.3.4.18 | purK [b0522] | -
phosphoribosylaminoimidazolecarboxamide formyltransferase | 10-Formyltetrahydrofolate + 5-Amino-1-5-Phospho-D-ribosyl-imidazole-4-carboxamide ⇌ 5-Formamido-1-5-phospho-D-ribosyl-imidazole-4-carboxamide + 5-6-7-8-Tetrahydrofolate | cytoplasm | 2.1.2.3 | purH [b4006] | -
IMP cyclohydrolase | H2O + IMP ⇌ 5-Formamido-1-5-phospho-D-ribosyl-imidazole-4-carboxamide | cytoplasm | 2.1.2.3, 3.5.4.10 | purH [b4006] | -
GAR transformylase T | ATP + Formate + N1-5-Phospho-D-ribosyl-glycinamide → ADP + N2-Formyl-N1-5-phospho-D-ribosyl-glycinamide + H + Phosphate | cytoplasm | 2.1.2, 2.1.2.- | purT [b1849] | -
dihydroorotic acid menaquinone 8 | S-Dihydroorotate + Menaquinone-8 → Menaquinol-8 + Orotate | cytoplasm | - | pyrD [b0945] | -
orotidine 5 phosphate decarboxylase | H + Orotidine-5-phosphate → CO2 + UMP | cytoplasm | 4.1.1.23 | pyrF [b1281] | -
phosphoribosylaminoimidazolesuccinocarboxamide synthase | 5-amino-1-5-phospho-D-ribosyl-imidazole-4-carboxylate + L-Aspartate + ATP → S-2-5-Amino-1-5-phospho-D-ribosyl-imidazole-4-carboxamidosuccinate + ADP + H + Phosphate | cytoplasm | 6.3.2.6 | purC [b2476] | -
adenylosuccinate lyase | S-2-5-Amino-1-5-phospho-D-ribosyl-imidazole-4-carboxamidosuccinate ⇌ 5-Amino-1-5-Phospho-D-ribosyl-imidazole-4-carboxamide + Fumarate | cytoplasm | 4.3.2.2 | purB [b1131] | -
adenylsuccinate lyase | N6-1-2-Dicarboxyethyl-AMP ⇌ AMP + Fumarate | cytoplasm | 4.3.2.2 | purB [b1131] | -
adenylosuccinate synthase | L-Aspartate + GTP + IMP → N6-1-2-Dicarboxyethyl-AMP + GDP + 2 H + Phosphate | cytoplasm | 6.3.4.4 | purA [b4177] | -
GMP reductase | GMP + 2 H + Nicotinamide-adenine-dinucleotide-phosphate--reduced → IMP + Nicotinamide-adenine-dinucleotide-phosphate + Ammonium | cytoplasm | 1.7.1.7 | guaC [b0104] | -
IMP dehydrogenase | H2O + IMP + Nicotinamide-adenine-dinucleotide → H + Nicotinamide-adenine-dinucleotide--reduced + Xanthosine-5-phosphate | cytoplasm | 1.1.1.205 | guaB [b2508] | -
GMP synthase | ATP + L-Glutamine + H2O + Xanthosine-5-phosphate → AMP + L-Glutamate + GMP + 2 H + Diphosphate | cytoplasm | 6.3.5.2 | guaA [b2507] | -

Genes: purB, purA, purH, purK, purE, pyrI, pyrB, pyrG, pyrD, pyrC, purN, purT, purF, guaC, guaA, guaB, pyrF, pyrE, purD, purM, purC, purL

Subsystem: Purine and Pyrimidine Biosynthesis